LRP1 (low density lipoprotein receptor-related protein 1)
Signalling relations curated in SPIKE. Organism: Homo sapiens.

Upstream: APOE regulates (effect not stated) LRP1. Extracted automatically from Kegg XML filespath:hsa05010
Upstream: A2M regulates (effect not stated) LRP1. Extracted automatically from Kegg XML filespath:hsa05010
Upstream: APP regulates (effect not stated) LRP1. Extracted automatically from Kegg XML filespath:hsa05010
Interacts with: MDK (IP) [PMID 16713569]; SKIL (Y2H) [PMID 15231748]; YWHAG (Y2H) [PMID 17145710]; APBB1 (IP) [PMID 16713569]; SERPINE1 (IP) [PMID 16713569]